Data on one enzyme class from the literature (BRENDA) (part 1 of 5)
Reaction: [(1->4)-alpha-D-galacturonide]n + H2O = [(1->4)-alpha-D-galacturonide]n-1 + D-galacturonate

Ikotun, T. Isolation, purification and assay of the macerating enzyme produced by Penicillium oxalicum Curie and Thom (1984), Z. Allg. Mikrobiol., 24, 247-252.
Organisms: Penicillium oxalicum
Natural substrates and products: pectic acid + H2O -> D-galacturonide + ?
Substrates and products: (1,4-alpha-D-galacturonide)n + H2O -> D-galacturonate + digalacturonic acid + trigalacturonic acid; pectic acid + H2O -> D-galacturonic acid + ? (lytic cleavage of NaPP, degradation in vitro)
Stability: rather unstable

Markovic, O.; Slezarik, A.; Labudova, I. Purification and characterization of pectinesterase and polygalacturonase from Trichoderma reesei (1985), FEMS Microbiol. Lett., 27, 267-271.
Organisms: Trichoderma reesei, Trichoderma reesei QM9414
Natural substrates and products: pectic acid + H2O -> D-galacturonide + ? [Trichoderma reesei]
Substrates and products: (1,4-alpha-D-galacturonide)2 + H2O -> D-galacturonic acid [Trichoderma reesei, Trichoderma reesei QM9414]; (1,4-alpha-D-galacturonide)n + H2O -> D-galacturonate + digalacturonic acid + trigalacturonic acid [Trichoderma reesei, Trichoderma reesei QM9414]; pectic acid + H2O -> D-galacturonic acid + ? (product: oligo-D-galacosiduronic acids in the first h) [Trichoderma reesei, Trichoderma reesei QM9414]

Pressey, R.; Avants, J.K. Separation and characterization of endopolygalacturonase and exopolygalacturonase from peaches (1973), Plant Physiol., 52, 252-256.
Organisms: Prunus persica
Natural substrates and products: pectic acid + H2O -> D-galacturonide + ?
Substrates and products: (1,4-alpha-D-galacturonide)n + H2O -> D-galacturonate + digalacturonic acid + trigalacturonic acid (partial hydrolysis); pectic acid + H2O -> D-galacturonic acid + ?; pectin + H2O -> digalacturonate + D-galacturonic acid (PGII solubilizes pectin very effective)
Inhibitors (-): Ba2+; citrate; EDTA; NaCl (above 0.15 M)
Molecular weight: 41000 Da (PGII, gel filtration); 68000 Da (PGI, gel filtration)
pH optimum: 5.5 (polygalacturonate)

Pressey,R.; Reger, B.J. Polygalcturonase in pollen from corn and other grasses (1989), Plant Sci., 59, 57-62.
Organisms: Zea mays
Natural substrates and products: pectic acid + H2O -> D-galacturonide + ?
Substrates and products: (1,4-alpha-D-galacturonide)6 + H2O -> D-galacturonic acid + (1,4-alpha-D-galacturonide)5 (product: products increase with time, gradually tetragalacturonic acid and trigalacturonic acid appears, exoenzyme removes monomeric units from the substrate); (1,4-alpha-D-galacturonide)n + H2O -> D-galacturonate + digalacturonic acid + trigalacturonic acid (large galacturonans, release of monomeric units from the non-reducing ends of the substrate chains); pectic acid + H2O -> D-galacturonic acid + ?
Inhibitors (-): citrate (chelating agent); EDTA (chelating agent)
Specific activity: 16 µmol/min/mg
Source tissue: pollen
Molecular weight: 51000 Da (gel filtration)
pH optimum: 5.3 (polygalacturonate, pH optimum independend of Ca2+ concentration)
pH range: 4-7.5 (polygalacturonate)
Purification: partially

Konno, H. Galacturan 1,4-alpha-galacturonidase from carrot Daucus carota and liverwort Marchantia polymorpha (1988), Methods Enzymol., 161, 373-380.
Organisms: Daucus carota, Marchantia polymorpha
Natural substrates and products: pectic acid + H2O -> D-galacturonide + ? [Daucus carota, Marchantia polymorpha]
Substrates and products: (1,4-alpha-D-galacturonide)n + H2O -> D-galacturonate + digalacturonic acid + trigalacturonic acid [Daucus carota, Marchantia polymorpha]; pectic acid + H2O -> D-galacturonic acid + ? [Daucus carota, Marchantia polymorpha]; pectin + H2O -> digalacturonate + D-galacturonic acid [Daucus carota, Marchantia polymorpha]
Inhibitors (-): Ba2+ (1 mM reduce activity 15-28%) [Daucus carota]; Ba2+ [Marchantia polymorpha]; Cu2+ (1 mM reduces activity 15-28%) [Daucus carota]; Cu2+ (reduces activity 20-53%) [Marchantia polymorpha]; Hg2+ (1 mM reduces activity 15-28%) [Daucus carota]; Hg2+ [Marchantia polymorpha]; Mn2+ [Marchantia polymorpha]
KM: 0.032 mM for (1,4-alpha-D-galacturonide)n [Marchantia polymorpha]; 0.43 mM for (1,4-alpha-D-galacturonide)n [Daucus carota]
Specific activity: 0.08 µmol/min/mg [Marchantia polymorpha]; 0.35 µmol/min/mg [Daucus carota]
Source tissue: root [Daucus carota]
Molecular weight: 48000 Da (gel filtration) [Daucus carota]; 76000 Da (gel filtration) [Marchantia polymorpha]
pH optimum: 3.6-3.8 [Marchantia polymorpha]; 4.8 [Daucus carota]
pH stability: 3-6.5 [Marchantia polymorpha]; 3.5-7 [Daucus carota]
Thermal stability: 55 °C (30 min barely inactivates enzyme, one-half of activity destroyed when heated to 65°C, completely destroyed at 80°C) [Daucus carota, Marchantia polymorpha]
Storage: -20°C, 1 month [Marchantia polymorpha]; -20°C, 2 months [Daucus carota]

Ikotun, T.; Balogun, O. In vitro and in vivo production of pectolytic enzymes by some phytopathogenic fungi (1987), J. Basic Microbiol., 27, 347-354.
Organisms: Colletotrichum truncatum, Curvularia pallescens
Natural substrates and products: pectic acid + H2O -> D-galacturonide + ? [Colletotrichum truncatum, Curvularia pallescens]
Substrates and products: (1,4-alpha-D-galacturonide)n + H2O -> D-galacturonate + digalacturonic acid + trigalacturonic acid [Colletotrichum truncatum, Curvularia pallescens]; (1,4-alpha-D-galacturonide)n + H2O -> D-galacturonic acid (carbon source, induce the production of pectolytic enzymes) [Colletotrichum truncatum, Curvularia pallescens]; pectic acid + H2O -> D-galacturonic acid + ? (lytic cleavage of NaPP, degradation in vitro) [Colletotrichum truncatum, Curvularia pallescens]
pH optimum: 3 [Colletotrichum truncatum]; 5 [Curvularia pallescens]
pH range: 3-5 [Colletotrichum truncatum]

Pressey, R. Exopolygalacturonase in tomato fruit (1987), Phytochemistry, 26, 1867-1870.
Organisms: Solanum lycopersicum
Natural substrates and products: pectic acid + H2O -> D-galacturonide + ?
Substrates and products: (1,4-alpha-D-galacturonide)2 + H2O -> D-galacturonic acid (slowly, reaction rate increases with increasing galacturonan chain length); (1,4-alpha-D-galacturonide)3 + H2O -> galacturonic acid; (1,4-alpha-D-galacturonide)4 + H2O -> (1,4-alpha-D-galacturonide)3 + D-galacturonic acid; (1,4-alpha-D-galacturonide)5 + H2O -> D-galacturonic acid + (1,4-alpha-D-galacturonide)2 + (1,4-alpha-D-galacturonide)3 + (1,4-alpha-D-galacturonide)4; (1,4-alpha-D-galacturonide)n + H2O -> D-galacturonate + digalacturonic acid + trigalacturonic acid (polygalacturonic acid I, II, III); pectic acid + H2O -> D-galacturonic acid + ?
Inhibitors (-): Cd2+; citrate; EDTA; Hg2+; Na+
Specific activity: 35.3 µmol/min/mg
Source tissue: fruit
Molecular weight: 47000 Da (gel filtration)
pH optimum: 4.5-5.5 (polygalacturonate); 5

Heinrichova, K.; Lehoczki, M.; Zliechovcova, D. Immobilization of exo-D-galacturonanase by coupling to a polyacrylamide type support (1986), J. Gen. Microbiol., 131, 2291-2298.
Organisms: Daucus carota
Natural substrates and products: pectic acid + H2O -> D-galacturonide + ?
Substrates and products: (1,4-alpha-D-galacturonide)2 + H2O -> D-galacturonic acid (specific substrate for exo-D-galactoronanase); (1,4-alpha-D-galacturonide)n + H2O -> D-galacturonate + digalacturonic acid + trigalacturonic acid; pectic acid + H2O -> D-galacturonic acid + ?
pH optimum: 5.1 (pectate, native enzyme); 5.3 (immobilized enzyme)
Temperature optimum: 50 °C (pectate)
Thermal stability: 30 °C (not stable above)

Heinrichova, K.; Wojciechowicz, M.; Ziolecki, A. An exo-D-galacturonanase of Butyrivibrio fibrisolvens from the bovine rumen (1985), J. Gen. Microbiol., 131, 2053-2058.
Organisms: Butyrivibrio fibrisolvens, Butyrivibrio fibrisolvens 781
Natural substrates and products: pectic acid + H2O -> D-galacturonide + ? [Butyrivibrio fibrisolvens]
Substrates and products: (1,4-alpha-D-galacturonide)2 + H2O -> D-galacturonic acid (specific substrate for exo-D-galactoronanase) [Butyrivibrio fibrisolvens, Butyrivibrio fibrisolvens 781]; (1,4-alpha-D-galacturonide)3 + H2O -> galacturonic acid [Butyrivibrio fibrisolvens, Butyrivibrio fibrisolvens 781]; (1,4-alpha-D-galacturonide)4 + H2O -> D-galacturonate [Butyrivibrio fibrisolvens, Butyrivibrio fibrisolvens 781]; (1,4-alpha-D-galacturonide)5 + H2O -> D-galacturonic acid + (1,4-alpha-D-galacturonide)2 + (1,4-alpha-D-galacturonide)3 + (1,4-alpha-D-galacturonide)4 [Butyrivibrio fibrisolvens]; (1,4-alpha-D-galacturonide)6 + H2O -> D-galacturonic acid + (1,4-alpha-D-galacturonide)5 [Butyrivibrio fibrisolvens]; (1,4-alpha-D-galacturonide)n + H2O -> D-galacturonate + digalacturonic acid + trigalacturonic acid [Butyrivibrio fibrisolvens, Butyrivibrio fibrisolvens 781]; pectin + H2O -> digalacturonate + D-galacturonic acid (product: unsaturated, digalacturonate main end product) [Butyrivibrio fibrisolvens, Butyrivibrio fibrisolvens 781]
KM: 2.24 mM for (1,4-alpha-D-galacturonide)2 [Butyrivibrio fibrisolvens]
Specific activity: 1.7 µmol/min/mg (sodium pectate) [Butyrivibrio fibrisolvens]; 5.45 µmol/min/mg (digalacturonic acid) [Butyrivibrio fibrisolvens]
Localisation: intracellular [Butyrivibrio fibrisolvens]
pH optimum: 5.6 (pectate) [Butyrivibrio fibrisolvens]

Konno, H.; Yamasaki, Y.; Katoh, K. Exopolygalacturonase from suspension cultures of Marchantia polymorpha (1983), Plant Physiol., 73, 216-222.
Organisms: Marchantia polymorpha
Natural substrates and products: pectic acid + H2O -> D-galacturonide + ?
Substrates and products: (1,4-alpha-D-galacturonide)n + H2O -> D-galacturonate + digalacturonic acid + trigalacturonic acid; pectic acid + H2O -> D-galacturonic acid + ?; pectin + H2O -> digalacturonate + D-galacturonic acid
Inhibitors (-): Ba2+; Cu2+ (reduces activity 20-53%); Hg2+; Mn2+
Specific activity: 4.74 µmol/min/mg
Molecular weight: 76000 Da (gel filtration)
pH optimum: 3.6-3.8
pH stability: 3-6.5
Thermal stability: 55 °C (30 min barely inactivates enzyme, one-half of activity destroyed when heated to 65°C, completely destroyed at 80°C)
Storage: -20°C, 1 month

Heinrichova, K. Purification and a partial characterization of exo-D-galacturonanase of banana (1982), Collect. Czech. Chem. Commun., 47, 2433-2439.
Organisms: Musa x paradisiaca
Natural substrates and products: pectic acid + H2O -> D-galacturonide + ?
Substrates and products: (1,4-alpha-D-galacturonide)2 + H2O -> D-galacturonic acid (specific substrate for exo-D-galactoronanase); (1,4-alpha-D-galacturonide)3 + H2O -> galacturonic acid; (1,4-alpha-D-galacturonide)4 + H2O -> (1,4-alpha-D-galacturonide)3 + D-galacturonic acid; (1,4-alpha-D-galacturonide)4 + H2O -> D-galacturonate; (1,4-alpha-D-galacturonide)5 + H2O -> D-galacturonic acid + (1,4-alpha-D-galacturonide)2 + (1,4-alpha-D-galacturonide)3 + (1,4-alpha-D-galacturonide)4; (1,4-alpha-D-galacturonide)6 + H2O -> D-galacturonic acid + (1,4-alpha-D-galacturonide)5; (1,4-alpha-D-galacturonide)7 + H2O -> ?; (1,4-alpha-D-galacturonide)8 + H2O -> ?; (1,4-alpha-D-galacturonide)n + H2O -> D-galacturonate + digalacturonic acid + trigalacturonic acid (51% degraded); oligo-D-galacturonate + H2O -> D-galacturonic acid; pectic acid + H2O -> D-galacturonic acid + ?
Source tissue: peel
pH optimum: 4.4 (depending upon chain length, digalacturonate, tetragalacturonate); 4.6 (depending upon chain length, hexagalacturonate, heptagalacturonate); 4.9 (polygalacturonate)
Temperature optimum: 50 °C (digalacturonate)
Temperature range: 60 °C (not active above, digalacturonate)
Thermal stability: 50 °C (rapid inactivation at temperatures above 60°C)
Stability: stable in acidic medium

Bartley, I.M. Exopolygalacturonase of apple (1978), Phytochemistry, 17, 213-216.
Organisms: Malus domestica
Natural substrates and products: pectic acid + H2O -> D-galacturonide + ?
Substrates and products: (1,4-alpha-D-galacturonide)n + H2O -> D-galacturonate + digalacturonic acid + trigalacturonic acid
Inhibitors (-): citrate; EDTA; Mg2+
KM: 0.012 mM for (1,4-alpha-D-galacturonide)n
Source tissue: rind
Molecular weight: 58000 Da (gel filtration)
pH optimum: 4.5-5 (polygalacturonic acid)
Purification: partially

Heinrichova, K. Isolation, characterization and mode of action of exo-D-galacturonanase from carrot (1977), Collect. Czech. Chem. Commun., 42, 3214-3221.
Organisms: Daucus carota
Natural substrates and products: pectic acid + H2O -> D-galacturonide + ?
Substrates and products: (1,4-alpha-D-galacturonide)2 + H2O -> D-galacturonic acid; (1,4-alpha-D-galacturonide)4 + H2O -> (1,4-alpha-D-galacturonide)3 + D-galacturonic acid; (1,4-alpha-D-galacturonide)n + H2O -> D-galacturonate + digalacturonic acid + trigalacturonic acid; oligo-D-galacturonate + H2O -> D-galacturonic acid; p-nitrophenyl-alpha-D-galactopyranuronide + H2O -> D-galacturonic acid + 4-nitrophenol (cleaves all substrates with 4-deoxy-L-threo-hexo-4-eno-pyranosyluronate unit at the nonreducing end); pectic acid + H2O -> D-galacturonic acid + ? (degraded not fully)
Inhibitors (-): NaCl
KM: 0.423 mM for pectic acid
Specific activity: 0.44 µmol/min/mg (2 several forms of exo-D-galacturonanase); 0.56 µmol/min/mg (2 several forms of exo-D-galacturonanase)
Source tissue: root
pH optimum: 5.1 (pectate, native enzyme)
Temperature optimum: 60-70 °C (pectate, optimum temperature for enzyme action)
Thermal stability: 60-70 °C (highly stable)
Stability: stable, even at high temperatures, relatively stable in acidic and neutral, unstable in alkaline media

Heinrichova, K.; Rexova-Benkova, L. Purification and characterization of an extracellular exo-D-galacturonanase of Aspergillus niger (1976), Biochim. Biophys. Acta, 422, 349-356.
Organisms: Aspergillus niger
Natural substrates and products: pectic acid + H2O -> D-galacturonide + ?
Substrates and products: (1,4-alpha-D-galacturonide)2 + H2O -> D-galacturonic acid; (1,4-alpha-D-galacturonide)4 + H2O -> (1,4-alpha-D-galacturonide)3 + D-galacturonic acid (substrate of preference); (1,4-alpha-D-galacturonide)n + H2O -> D-galacturonate + digalacturonic acid + trigalacturonic acid; 4,5-dehydrogalacturonosyl-alpha-D-trigalacturonic acid + H2O -> (1,4-alpha-D-galacturonide)3 (4,5-unsaturated tetragalacturonic acid); oligo-D-galacturonate + H2O -> D-galacturonic acid; p-nitrophenyl-alpha-D-galactopyranuronide + H2O -> D-galacturonic acid + 4-nitrophenol (cleaves all substrates with 4-deoxy-L-threo-hexo-4-eno-pyranosyluronate unit at the nonreducing end); pectic acid + H2O -> D-galacturonic acid + ? (product: traces of oligogalacturonic acids found)
Specific activity: 1.44 µmol/min/mg (digalacturonic acid); 1.9 µmol/min/mg (sodium pectate)
Localisation: extracellular
pH optimum: 5.2 (digalacturonate)
Temperature optimum: 45 °C (pectate)
Temperature range: 30-60 °C
pH stability: 5.2
Thermal stability: 40 °C (not stable above)
Purification: partially

Pressey, R.; Avants, J.K. Modes of action of carrot and peach exopolygalacturonases (1975), Phytochemistry, 14, 957-961.
Organisms: Daucus carota, Prunus persica
Natural substrates and products: pectic acid + H2O -> D-galacturonide + ? [Daucus carota, Prunus persica]
Substrates and products: (1,4-alpha-D-galacturonide)2 + H2O -> D-galacturonic acid [Daucus carota, Prunus persica]; (1,4-alpha-D-galacturonide)3 + H2O -> D-galacturonic acid [Daucus carota]; (1,4-alpha-D-galacturonide)4 + H2O -> D-galacturonate [Daucus carota, Prunus persica]; (1,4-alpha-D-galacturonide)6 + H2O -> D-galacturonic acid + (1,4-alpha-D-galacturonide)5 [Daucus carota, Prunus persica]; (1,4-alpha-D-galacturonide)7 + H2O -> ? [Daucus carota, Prunus persica]; (1,4-alpha-D-galacturonide)8 + H2O -> ? [Daucus carota, Prunus persica]; (1,4-alpha-D-galacturonide)n + H2O -> D-galacturonate + digalacturonic acid + trigalacturonic acid [Daucus carota, Prunus persica]; (1,4-alpha-D-galacturonide)n + H2O -> D-galacturonic acid [Daucus carota, Prunus persica]; oligo-D-galacturonate + H2O -> D-galacturonic acid [Daucus carota, Prunus persica]; pectic acid + H2O -> D-galacturonic acid + ? [Daucus carota, Prunus persica]; pectin + H2O -> digalacturonate + D-galacturonic acid [Daucus carota, Prunus persica]
Inhibitors (-): NaCl [Daucus carota, Prunus persica]
KM: 0.012-0.015 mM for pectic acid [Daucus carota]; 0.074-0.159 mM for (1,4-alpha-D-galacturonide)8 (heptagalacturonate) [Daucus carota]; 0.63-0.97 mM for (1,4-alpha-D-galacturonide)3 [Daucus carota]; 2.2-2.8 mM for (1,4-alpha-D-galacturonide)2 [Daucus carota]
Source tissue: root [Daucus carota]
Molecular weight: 55000 Da (gel filtration) [Daucus carota]; 68000 Da (PGI, gel filtration) [Prunus persica]
pH optimum: 4.5-5.5 (polygalacturonate) [Daucus carota]; 4.7 [Daucus carota]; 5.5 [Prunus persica]
Purification: partially [Daucus carota, Prunus persica]

Keegstra, K.; English, P.D.; Albersheim, P. Four glycosidases secreted by Colletotrichum lindemuthianum (1972), Phytochemistry, 11, 1873-1880.
Organisms: Colletotrichum lindemuthianum
Natural substrates and products: pectic acid + H2O -> D-galacturonide + ?
Substrates and products: (1,4-alpha-D-galacturonide)n + H2O -> D-galacturonate + digalacturonic acid + trigalacturonic acid; (1,4-alpha-D-galacturonide)n + H2O -> D-galacturonic acid; arabinogalactan + H2O -> ? (exopolygalacturonase still contains arabanase activity, limits the usefulness on any pectic polysaccharide with arabinose residues); p-nitrophenyl-alpha-D-galactopyranuronide + H2O -> D-galacturonic acid + 4-nitrophenol (cleaves all substrates with 4-deoxy-L-threo-hexo-4-eno-pyranosyluronate unit at the nonreducing end)
Specific activity: 3.5 µmol/min/mg; 183 µmol/min/mg
Localisation: extracellular
Purification: partially, preparation contains contaminating activities

Hasegawa, S.; Nagel, C.W. Isolation of an oligogalacturonate hydrolase from a Bacillus species (1968), Arch. Biochem. Biophys., 124, 513-520.
Organisms: Bacillus sp. (in: Bacteria)
Natural substrates and products: pectic acid + H2O -> D-galacturonide + ?
Substrates and products: (1,4-alpha-D-galacturonide)2 + H2O -> D-galacturonic acid; (1,4-alpha-D-galacturonide)3 + H2O -> galacturonic acid (rate of activity maximal with this substrate; product: primary product); (1,4-alpha-D-galacturonide)4 + H2O -> (1,4-alpha-D-galacturonide)3 + D-galacturonic acid (product: primary product galacturonic acid); (1,4-alpha-D-galacturonide)n + H2O -> D-galacturonate + digalacturonic acid + trigalacturonic acid; oligo-D-galacturonate + H2O -> D-galacturonic acid (highly specific for saturated oligogalacturonides, inactive towards unsaturated); pectic acid + H2O -> D-galacturonic acid + ? (with ASPA, acid soluble pectid acid only galacturonic acid as product)
Specific activity: 2.86 µmol/min/mg
pH optimum: 6.3-6.6 (digalacturonate)

Martinez, M.J.; Alconada, M.T.; Gillen, F.; Vasquez, C.; Reyes, F. Pectic activities from Fusarium oxysporum f. sp. melonis: Purification and characterization of an exopolygalacturonase (1991), FEMS Microbiol. Lett., 81, 145-150.
Organisms: Fusarium oxysporum
Substrates and products: (1,4-alpha-D-galacturonide)n + H2O -> D-galacturonate + digalacturonic acid + trigalacturonic acid; pectin + H2O -> digalacturonate + D-galacturonic acid (5% activity on substrate)
KM: 6 mM for (1,4-alpha-D-galacturonide)n
Specific activity: 8.8 µmol/min/mg
Localisation: extracellular
Molecular weight: 58000 Da (gel filtration)
pH optimum: 5
pH range: 3.5-6.5
Temperature optimum: 40 °C
pH stability: 3.5-6.5
Stability: stable at room temperature for 24 h

Pardo, C.; Lapena, M.A.; Gacto, M. Purification and characterization of an extracellular exopolygalacturonase from Geotrichum lactis (1991), Can. J. Microbiol., 37, 974-977.
Organisms: Geotrichum lactis
Substrates and products: (1,4-alpha-D-galacturonide)n + H2O -> D-galacturonic acid; pectic acid + H2O -> D-galacturonic acid + ?; pectin + H2O -> digalacturonate + D-galacturonic acid
Inhibitors (-): glucose (catabolite repression, even in presence of inducers)
KM: 0.49 mM for Pectin; 0.9 mM for pectic acid
Localisation: extracellular; periplasm
Molecular weight: 53000 Da (gel filtration)
pH optimum: 5
pH range: 3.5-7
Temperature optimum: 40 °C

Pardo, C.; Gacto, M. Production and properties of a nexopolygalacturonic acid hydrolase from Geotrichum lactis (1992), Microbios, 71, 193-202.
Organisms: Geotrichum lactis
Substrates and products: (1,4-alpha-D-galacturonide)n + H2O -> D-galacturonate + digalacturonic acid + trigalacturonic acid; (1,4-alpha-D-galacturonide)n + H2O -> D-galacturonic acid; pectic acid + H2O -> D-galacturonic acid + ?; pectin + H2O -> digalacturonate + D-galacturonic acid
Inhibitors (-): glucose (catabolite repression, even in presence of inducers)
KM: 0.49 mM for Pectin; 0.9 mM for pectic acid
Localisation: extracellular
Molecular weight: 53000 Da (gel filtration)
pH optimum: 5
Temperature optimum: 40 °C

Behere, A.; Satyanarayan, V.; Pawal-Desai, S.R. Separation and limited characterization of three polygalacturonases from Aspergillus niger (1993), Enzyme Microb. Technol., 15, 158-161.
Organisms: Aspergillus niger
Substrates and products: pectic acid + H2O -> D-galacturonic acid + ? (2 exoforms of enzyme, PGI and PGII, prefer NaPPas substrate over pectin); pectic acid + H2O -> D-galacturonic acid + ? (lytic cleavage of NaPP, degradation in vitro)
KM: 0.12 mM for pectic acid (enzyme form PGII); 0.24 mM for pectic acid (enzyme form PGI)
Specific activity: 3.8 µmol/min/mg (enzyme form PGII); 7.5 µmol/min/mg (enzyme form PGI)
pH optimum: 5 (all 3 forms of enzyme)
Storage: 0-4°C, 3 months 90% activity retained, PGII 28°C 24 h 85% activity retained, PGI is unstable, cannot be stored
Application: nutrition (enzymes degrading pectic substances to improve cloud stability of fruit and vegetable nectars, clarification of fruit juice and wine, production of baby food , commercial preparations of pectolytic enzymes for food processing industry); synthesis (pectic enzymes used to generate protoplasts in cell cultures); synthesis (as adjunct to cellulases and hemicellulases in cellulosic biomass treatment)

Vasquez, C.; Patino, B.; Martinez, M.J. Purification and characterization of an exopolygalacturonase produced by Fusarium oxysporum f. sp. radicis lycopersici (1993), FEMS Microbiol. Lett., 110, 193-196.
Organisms: Fusarium oxysporum
Substrates and products: pectic acid + H2O -> D-galacturonic acid + ?; pectin + H2O -> digalacturonate + D-galacturonic acid (5% activity on substrate)
Inhibitors (-): Ca2+
KM: 0.64 mM for pectic acid
Specific activity: 31.49 µmol/min/mg
Localisation: extracellular
Molecular weight: 68000 Da (SDS-PAGE)
pH optimum: 5.6
Temperature optimum: 60 °C
Thermal stability: 60 °C (stable below 60°C, rapidly inactivated above 60°C, 10 min at 65°C, 40% activity lost)

Dzurova, M.; Linek, K.; Stratilova, E. Inhibition of exopolxgalacturonase from carrot by reaction products and by their basic analogues (1995), Biologia (Bratisl. ), 50, 595-599.
Organisms: Daucus carota
Substrates and products: (1,4-alpha-D-galacturonide)5 + H2O -> D-galactopyranuronic acid; (1,4-alpha-D-galacturonide)n + H2O -> D-galacturonate + digalacturonic acid + trigalacturonic acid; pectic acid + H2O -> D-galacturonic acid + ?
Inhibitors (-): beta-glycosylamine ammonium D-galactopyranuronate (of ammonium D-galactopyranuronate, competitive inhibition); D-galactopyranuronic acid
Specific activity: 0.69 µmol/min/mg (pentagalacturonic acid)
Molecular weight: 48000 Da (gel filtration)
pH optimum: 5
Temperature optimum: 70 °C

Kester, H.C.M.; Kusters-Van Someren, M.A.; Mueller, Y.; Visser, J. Primary structure and characterization of an exopolygalacturonase from Aspergillus tubingensis (1996), Eur. J. Biochem., 240, 738-746.
Organisms: Aspergillus tubingensis
Substrates and products: (1,4-alpha-D-galacturonide)2 + H2O -> D-galacturonic acid; (1,4-alpha-D-galacturonide)3 + H2O -> galacturonic acid; (1,4-alpha-D-galacturonide)4 + H2O -> D-galacturonate; (1,4-alpha-D-galacturonide)5 + H2O -> D-galacturonic acid + (1,4-alpha-D-galacturonide)2 + (1,4-alpha-D-galacturonide)3 + (1,4-alpha-D-galacturonide)4; (1,4-alpha-D-galacturonide)6 + H2O -> D-galacturonic acid + (1,4-alpha-D-galacturonide)5; (1,4-alpha-D-galacturonide)7 + H2O -> ?; (1,4-alpha-D-galacturonide)n + H2O -> D-galacturonate + digalacturonic acid + trigalacturonic acid; oligo-D-galacturonate + H2O -> D-galacturonic acid
Inhibitors (-): D-galactopyranuronic acid (catabolite repression, completely inhibited, inhibitory constant 0.3 mM)
KM: 0.32 mM for (1,4-alpha-D-galacturonide)7; 0.44 mM for (1,4-alpha-D-galacturonide)6; 0.53 mM for (1,4-alpha-D-galacturonide)5; 0.68 mM for (1,4-alpha-D-galacturonide)3; 0.94 mM for (1,4-alpha-D-galacturonide)3; 1.44 mM for (1,4-alpha-D-galacturonide)2; 3.1 mM for (1,4-alpha-D-galacturonide)n (recombinant enzyme); 3.2 mM for (1,4-alpha-D-galacturonide)n (wild type enzyme)
Localisation: extracellular
Molecular weight: 78000 Da (SDS-PAGE)
pH optimum: 4.2
pH range: 3-5
Temperature range: 30-50 °C (50°C 50% activity retained)
Cloning: gene pgaX cloned by reverse genetics, pIM361, overexpression of the enzyme by transformants
Purification: wild-type and recombinant enzyme
Application: synthesis (pectic enzymes industrially important in processing of agricultural products, production of pectinolytic enzymes, specifical enzyme for modification of pectins)

Kester, H.C.M.; Benen, J.A.E.; Visser, J. The exopolygalacturonase from Aspergillus tubingensis is also active on xylogalacturonan (1999), Biotechnol. Appl. Biochem., 30, 53-57.
Organisms: Aspergillus tubingensis
Substrates and products: (1,4-alpha-D-galacturonide)n + H2O -> D-galacturonate + digalacturonic acid + trigalacturonic acid; oligo-D-galacturonate + H2O -> D-galacturonic acid; pectin + H2O -> digalacturonate + D-galacturonic acid (apple pectin); xylogalacturonan + H2O -> xylogalacturonate (terminal galacturonic acid residue carries a single xylose substitution)
Inhibitors (-): D-galactopyranuronic acid
Application: analysis (studying fine structure of xylogalacturonan in pectin); nutrition (potent enzyme for production of D-galacturonate from pectin, starting compound in synthesis of ascorbic acid); synthesis (preparing methylated pectins)

Liao, C.H.; Revear, L.; Hotchkiss, A.; Savary, B. Genetic and biochemical characterization of an exopolygalacturonase and a pectate lyase from Yersinia enterolitica (1999), Can. J. Microbiol., 45, 396-403.
Organisms: Yersinia enterolytica
Substrates and products: (1,4-alpha-D-galacturonide)n + H2O -> D-galacturonate + digalacturonic acid + trigalacturonic acid
Cloning: gene pehY, pYEII-4-H192, cloned and expressed in Escherichia coli

Chaimanee, P.; Lertwikoon, N.; Bungaruang, L.; Suntornwat, O. Exo-polygalacturonase from ripe mango (Mangifera indica Linn cv. Nam Dok Mai) (2000), Acta Hortic., 509, 171-175.
Organisms: Mangifera indica
Source tissue: fruit (mesocarp tissue, enzyme activity correlates with ripening)
Subunits: x * 58000-66000, SDS-PAGE

Sakamoto, T.; Bonnin, E.; Quemener, B.; Thibault, J.F. Purification and characterization of two exo-polygalacturonases from Aspergillus niger able to degrade xylogalacturonan and acetylated homogalacturonan (2002), Biochim. Biophys. Acta, 1572, 10-18.
Organisms: Aspergillus niger
Substrates and products: (1,4-alpha-D-galacturonide)n + H2O -> D-galacturonic acid
Activators (+): HgCl2 (0.01 mM, 3.4fold increase in activity, exo-PG2, no effect with exo-PG1)
Specific activity: 13.5 µmol/min/mg (exo-PG1, pH 4.0, 40°C); 31.4 µmol/min/mg (exo-PG2, pH 4.0, 40°C)
Post-translational modification: glycoprotein (molecular mass after deglycosilation: 71000, exo-PG1, 43000, exo-PG2, deglycosylated proteins show about 50% residual activity)
Subunits: x * 82000, exo-PG1, x * 56000, exo-PG2, SDS-PAGE
Molecular weight: 56000 Da (x * 82000, exo-PG1, x * 56000, exo-PG2, SDS-PAGE); 82000 Da (x * 82000, exo-PG1, x * 56000, exo-PG2, SDS-PAGE)
pH range: 3.4-3.8 (exo-PG1); 3.4-4.2 (exo-PG2)
Temperature optimum: 60 °C
Thermal stability: 60 °C (30 min, 75% residual activity, exo-PG1, 25% residual activity, exo-PG2)

Kobayashi, T.; Higaki, N.; Yajima, N.; Suzumatsu, A.; Hagihara, H.; Kawai, S.; Ito, S. Purification and properties of a galacturonic acid-releasing exopolygalacturonase from a strain of Bacillus (2001), Biosci. Biotechnol. Biochem., 65, 842-847.
Organisms: Bacillus sp. (in: Bacteria), Bacillus sp. (in: Bacteria) KSM-P443
Substrates and products: (1,4-alpha-D-galacturonide)n + H2O -> D-galacturonic acid [Bacillus sp. (in: Bacteria), Bacillus sp. (in: Bacteria) KSM-P443]
Metals and ions: no requirement for metal ions [Bacillus sp. (in: Bacteria)]
Inhibitors (-): Cu2+ (0.5 mM, 40-50% inhibition) [Bacillus sp. (in: Bacteria)]; EDTA (10 mM, 10% inhibition) [Bacillus sp. (in: Bacteria)]; N-bromosuccinimide (0.5 mM, 67% inhibition) [Bacillus sp. (in: Bacteria)]; Ni2+ (0.5 mM, 40-50% inhibition) [Bacillus sp. (in: Bacteria)]; p-chloromercuribenzoate (0.5 mM, 29% inhibition) [Bacillus sp. (in: Bacteria)]; Pd2+ (0.5 mM, 40-50% inhibition) [Bacillus sp. (in: Bacteria)]; Zn2+ (0.5 mM, 40-50% inhibition) [Bacillus sp. (in: Bacteria)]
Specific activity: 54 µmol/min/mg (pH 6.8, 30°C) [Bacillus sp. (in: Bacteria)]
Localisation: extracellular [Bacillus sp. (in: Bacteria)]
pH optimum: 7 [Bacillus sp. (in: Bacteria)]
Temperature optimum: 60 °C [Bacillus sp. (in: Bacteria)]
pH stability: 7-11.5 [Bacillus sp. (in: Bacteria)]
Thermal stability: 50 °C (stable up to) [Bacillus sp. (in: Bacteria)]

Enzyme: EC 3.2.1.67: galacturonan 1,4-alpha-galacturonidase.
Class: Hydrolases > Glycosylases > Glycosidases, i.e. enzymes that hydrolyse O- and S-glycosyl compounds
Synonyms: More, PGI, pectinase, EPG, carrot exopolygalacturonase, corn pollen polygalacturonase, exopolygalacturonase, poly(galacturonate)hydrolase, poly 1,4-alpha-D-galacturonide-galacturonohydrolase, exo-polygalacturonase, exo-D-galacturonase, exo-D-galacturonanase, exolytic PGase, exopoly-D-galacturonase, exoPG, exoPGase, macerating enzyme, oligogalacturonate hydrolase, peach exopolygalacturonase, PGase, Galacturan 1,4-alpha-galacturonidase, Poly(1,4-alpha-D-galacturonide)galacturonohydrolase, Exo-PG, PECI, PelB, SSXPG1, SSXPG2, TmGalU, alkaline exo-polygalacturonase, YeGH2, polygalacturonase, PG III, polymethylgalacturonase, PGase I, exo-PGase, exo polygalacturonase, poly-(1-4)-alpha-D-galactosiduronate glycanohydrolase, PGC2, exo-poly alpha galactouronosidase, MpPG1, CbPelA, MpPG3, RPG15, RPG16, exo-PGU B, TM0437, exopolygalacturonase B, exo-polygalacturonanase, exopolygalacturonanase, polygalacturonanase, PGC3, GH28, exo-PGI, exo-PGII, exoPG1, exopolygalacturonase X, exoPG2
KEGG pathways: Pentose and glucuronate interconversions
MetaCyc pathways: pectin degradation II
Ikotun 1984, Names used: macerating enzyme
Pressey 1973, Protein: peach
Pressey 1989, Protein: corn
Pressey 1989, Names used: corn pollen polygalacturonase
Konno 1988, Protein: carrot [Daucus carota]; liverwort, cell line HYH-2F [Marchantia polymorpha]
Pressey 1987, Protein: tomato
Heinrichova 1986, Protein: carrot
Heinrichova 1985, Protein: isolated from bovine rumen [Butyrivibrio fibrisolvens, Butyrivibrio fibrisolvens 781]
Konno 1983, Protein: liverwort, cell line HYH-2F
Heinrichova 1982, Protein: banana, var. GROS MICHEL
Bartley 1978, Protein: apple, Borkh. cv Cox Orange Pippin
Heinrichova 1977, Protein: carrot
Pressey 1975, Protein: carrot [Daucus carota]; peach [Prunus persica]
Pressey 1975, Names used: carrot exopolygalacturonase [Prunus persica]; peach exopolygalacturonase [Prunus persica]
Keegstra 1972, Protein: fungal plant pathogen, bean
Hasegawa 1968, Protein: aerobic Bacillus, isolate B
Hasegawa 1968, Names used: oligogalacturonate hydrolase
Martinez 1991, Protein: plant pathogen filamentous fungus, f. sp. melonis
Pardo 1991, Protein: yeast-like fungus, ATCC48590
Pardo 1992, Protein: yeast-like fungus, ATCC48590
Vasquez 1993, Protein: f.sp. f. sp. radicis lycopersici
Dzurova 1995, Protein: carrot
Kester 1996, Protein: filamentous fungus, wild-type strain
Liao 1999, Protein: enteropathogen, ATCC 49397
Chaimanee 2000, Protein: Linn cv. Nam Dok Mai
Sakamoto 2002, Protein: two isozymes
Kobayashi 2001, Protein: KSM-P443 [Bacillus sp. (in: Bacteria), Bacillus sp. (in: Bacteria) KSM-P443]